xylono-1,4-lactonase
Rhea reaction RHEA:18341

Enzyme classification: EC 3.1.1.68, xylono-1,4-lactonase
Equation: D-xylono-1,4-lactone + H2O = D-xylonate + H(+)
Left side:
- D-xylono-1,4-lactone: CHEBI:16392; formula C5H8O5, charge 0; SMILES O=C1O[C@H](CO)[C@H](O)[C@H]1O
- H2O [water]: CHEBI:15377; formula H2O, charge 0; SMILES O
Right side:
- D-xylonate: CHEBI:17746; formula C5H9O6, charge -1; SMILES O=C([O-])[C@H](O)[C@@H](O)[C@H](O)CO
- H(+) [hydron]: CHEBI:15378; formula H, charge 1; SMILES [H+]
Reaction SMILES (left to right): O=C1O[C@H](CO)[C@H](O)[C@H]1O.[H]O[H]>>O=C([O-])[C@H](O)[C@@H](O)[C@H](O)CO.[H+]
Status: approved, chemically balanced.
Gene Ontology function: GO:0050402 xylono-1,4-lactonase activity
Cross-references: MetaCyc RXN-19753; KEGG R02428
Comment: Published in: Buchert, J. and Viikari, L. The role of xylonolactone in xylonic acid production by Pseudomonas fragi. Appl. Microbiol. Biotechnol. 27 (1988) 333–336. This reaction can occur spontaneously.

Enzymes curated in Swiss-Prot (1 proteins, 1 organisms):
- Haloferax volcanii (strain ATCC 29605 / DSM 3757 / JCM 8879 / NBRC 14742 / NCIMB 2012 / VKM B-1768 / DS2) (Halobacterium volcanii): xacC, Pentonolactonase XacC (D4GP31; experimental; PMID:28854683)

Literature: PMID:28854683
